KCNJ15
Organism: Homo sapiens
Identifier: Q99712
Protein name: ATP-sensitive inward rectifier potassium channel 15

Regulation collected from pathway and interaction resources:
IL16 (Pro-interleukin-16) acts on KCNJ15 [CellTalkDB, Cellinker, EMBRACE, Fantom5, HPRD, Ramilowski2015, SPIKE, connectomeDB2020, iTALK; PMID 10479680, 16189514]
AR (Androgen receptor) regulates transcription of KCNJ15 [HTRIdb; PMID 20610535]
E2F4 (Transcription factor E2F4) regulates transcription of KCNJ15 [HTRIdb; PMID 17531812]
HIF1A (Hypoxia-inducible factor 1-alpha) regulates transcription of KCNJ15 [HTRIdb; PMID 19828020]

Intercellular roles and location: cell surface, extracellular, intracellular, ion channel, peripheral, plasma membrane, transmembrane, transporter